Organism: Homo sapiens
Category: Metabolic

Description
Metabolites of Doxycycline are predicted with biotransformer.

Proteins
Cytochrome P450 3A4 (CYP3A4, P08684)

Compounds and other labels in the diagram
Doxycycline; Liver

References
PMID 35536252, PMID 11181494, PMID 3460094, PMID 3267210

Pathway: Doxycycline Predicted Metabolism Pathway (SMP0174526)